Transcription factor: PPARG (peroxisome proliferator activated receptor gamma)
Species: Homo sapiens
Database: HTRIdb
Content: experimentally verified transcription factor binding to human genes, grouped by technique and paper

Chromatin Immunoprecipitation, PMID 16887883 (1):
TP53

Chromatin Immunoprecipitation, PMID 19156545 (1):
SCARB1

Electrophoretic Mobility Shift Assay, PMID 12551936 (1):
LRP1

Electrophoretic Mobility Shift Assay, PMID 14506281 (1):
SAT1

Electrophoretic Mobility Shift Assay, PMID 15067355 (1):
- BCL2 (BCL2 apoptosis regulator)

Electrophoretic Mobility Shift Assay, PMID 15090544 (1):
- MMP1 (matrix metallopeptidase 1)
